ciliogenesis enabled by rnf31 (D.rerio)
Organism: Danio rerio
Type: Gene Ontology causal activity model

Activities:
1. activity of rnf31 [mutant phenotype: PMID 34813648]
   is causally upstream of or within cilium assembly [mutant phenotype: PMID 34813648]
Other statements:
- cilium assembly
- molecular_function
- rnf31

Gene products: rnf31